Cloutier2009_EnergyMetabolism_ModelF (BioModels MODEL1006230096)

Publication: PMID 19828503

This a model from the article:
The control systems structures of energy metabolism.
Cloutier M, Wellstead P. J R Soc Interface 2010 Apr 6;7(45):651-65 19828503 ,
Abstract:
The biochemical regulation of energy metabolism (EM) allows cells to modulate their energetic output depending on available substrates and requirements. To this end, numerous biomolecular mechanisms exist that allow the sensing of the energetic state and corresponding adjustment of enzymatic reaction rates. This regulation is known to induce dynamic systems properties such as oscillations or perfect adaptation. Although the various mechanisms of energy regulation have been studied in detail from many angles at the experimental and theoretical levels, no framework is available for the systematic analysis of EM from a control systems perspective. In this study, we have used principles well known in control to clarify the basic system features that govern EM. The major result is a subdivision of the biomolecular mechanisms of energy regulation in terms of widely used engineering control mechanisms: proportional, integral, derivative control, and structures: feedback, cascade and feed-forward control. Evidence for each mechanism and structure is demonstrated and the implications for systems properties are shown through simulations. As the equivalence between biological systems and control components presented here is generic, it is also hypothesized that our work could eventually have an applicability that is much wider than the focus of the current study.
This model was taken from the CellML repository and automatically converted to SBML.
The original model was: Cloutier M, Wellstead P. (2009) - version=1.0
The original CellML model was created by:
Catherine Lloyd
The University of Auckland


Rules and equations
- d(F6P)/dt = V_hk - (V_pfk - V_pfk2)
- d(F26P)/dt = V_pfk2
- d(GAP)/dt = 2 * V_pfk - V_pk
- d(PYR)/dt = V_pk - (V_op + V_ldh)
- d(LAC)/dt = 2.25 * V_ldh + V_lac
- d(ATP)/dt = (2 * V_pk + 15 * V_op + V_ck - (V_hk + V_pfk + V_pfk2 + V_ATPase)) * (1 - dAMP_dATP)^(-1)
- d(PCr)/dt = -V_ck
- V_hk = Vmax_hk * ATP / (ATP + Km_ATP_hk) * (1 + (F6P / KI_F6P)^4)^(-1)
- V_op = Vmax_op * PYR / (PYR + Km_PYR_op) * ADP / (ADP + Km_ADP_op) * 1 / (1 + 0.1 * ATP / ADP)
- V_ldh = kf_ldh * PYR - kr_ldh * LAC
- V_ck = kf_ck * PCr * ADP - kr_ck * Cr * ATP
- Cr = PCrtot - PCr
- ADP = ATP / 2 * (-Q_adk + sqrt(u))
- u = Q_adk^2 + 4 * Q_adk * (ANP / ATP - 1)
- dAMP_dATP = -1 + Q_adk / 2 + -0.5 * sqrt(u) + Q_adk * ANP / (ATP * sqrt(u))
- AMP = ANP - (ATP + ADP)
- ATP_inh = ((1 + nATP * ATP / KI_ATP) / (1 + ATP / KI_ATP))^4
- V_pfk = Vmax_pfk * F6P / (F6P + Km_F6P_pfk) * ATP / (ATP + Km_ATP_pfk) * F26P / (F26P + Km_F26P_pfk) * ATP_inh * AMP_act
- V_pfk2 = Vmaxf_pfk2 * ATP / (ATP + Km_ATP_pfk2) * F6P / (F6P + Km_F6P_pfk2) * AMP_pfk2 - Vmaxr_pfk2 * F26P / (F26P + Km_F26P_pfk2)
- V_pk = Vmax_pk * GAP / (GAP + Km_GAP_pk) * ADP / (ADP + Km_ADP_pk) * ATP_inh
- AMP_act = ((1 + AMP / Ka_AMP) / (1 + nAMP * AMP / Ka_AMP))^4
- v_stim = stim * (v1_n + v2_n * (time - to) / t_n_stim * exp(-(time - to) * unitpulseSB / t_n_stim)) * unitpulseSB
- V_ATPase = Vmax_ATPase * ATP / (ATP + Km_ATP) * (1 + v_stim)
- V_lac = Vlac_0 * (1 + v_stim * K_LAC) - K_LAC_eff * LAC
- unitpulseSB = {1 if time >= to and time <= to + tend; otherwise 0}
- AMP_pfk2 = (AMP / Kamp_pfk2)^nh_amp / (1 + (AMP / Kamp_pfk2)^nh_amp)

Parameters
F6P = 0.2; F26P = 0.001; GAP = 0.0405; PYR = 0.1; LAC = 0.5; ATP = 2.402; PCr = 18.14; Vmax_hk = 2.5; Km_ATP_hk = 0.5; KI_F6P = 0.068; Vmax_pfk = 3.85; Km_ATP_pfk = 0.05
Km_F6P_pfk = 0.18; Km_F26P_pfk = 0.01; Vmaxf_pfk2 = 0.0002; Vmaxr_pfk2 = 0.0001036; Km_ATP_pfk2 = 0.05; Km_F6P_pfk2 = 0.01; Km_F26P_pfk2 = 0.0001; Vmax_pk = 5; Km_ADP_pk = 0.005; Km_GAP_pk = 0.4; Vmax_op = 1; Km_ADP_op = 0.005
Km_PYR_op = 0.5; kf_ldh = 12.5; kr_ldh = 2.5355; kf_ck = 3; kr_ck = 1.26; PCrtot = 20; Vmax_ATPase = 0.9355; Km_ATP = 0.5; Vlac_0 = 0.355; K_LAC_eff = 0.71; K_LAC = 0.641; nATP = 0.4
KI_ATP = 1; nAMP = 0.5; Ka_AMP = 0.05; stim = 1; to = 50; tend = 200; v1_n = 0.5; v2_n = 0; t_n_stim = 2; ANP = 2.51; Q_adk = 0.92; Kamp_pfk2 = 0.005
nh_amp = 2